Isogloboside SO3-Gal-iGb4Cer

SwissLipids class SLM:000758327.
Synonyms: SO3-3beta-D-Gal-(1->3)-beta-D-GalNAc-(1->3)-alpha-D-Gal-(1->3)-beta-D-Gal-(1->4)-beta-D-Glc-(1<->1')-ceramide
Parent class: Isogloboside
Formula: C36H59N2O31SR2
SMILES: O([C@@H]1[C@H](O[C@@H](OC[C@@H]([C@@H](*)O)NC(=O)*)[C@@H]([C@H]1O)O)CO)[C@@H]2O[C@@H]([C@@H]([C@@H]([C@H]2O)O[C@H]3O[C@@H]([C@@H]([C@@H]([C@H]3O)O[C@H]4[C@@H]([C@H]([C@H]([C@@H](CO)O4)O)O[C@H]5[C@@H]([C@H]([C@H]([C@@H](CO)O5)O)OS(=O)(=O)[O-])O)NC(C)=O)O)CO)O)CO
ChEBI: CHEBI:141164
Subclasses: Isogloboside SO3-Gal-iGb4Cer (d18:0); Isogloboside SO3-Gal-iGb4Cer (d18:1(4E)); Isogloboside SO3-Gal-iGb4Cer (t18:0)